A compound

Properties:
  Formula: C7H7NO3
  Exact mass: 153.0426
  Mol weight: 153.14

This compound is 4-Nitroanisole.
KEGG compound C07555
Also called: p-Nitroanisole

Cross-references:
  CAS: 100-17-4
  PubChem: 9758
  ChEBI: 1911
  NIKKAJI: J4.003G
